A KEGG ortholog group

Name of this ortholog: neuropeptide SIFamide
KEGG ortholog K28242
Symbol: SIFa

Genes in model organisms:
* Drosophila melanogaster (fruit fly): SIFa
